A model for SA-metabolizing pathways leading to 2,3- and 2,5-DHBA and its various sugar conjugates in Arabidopsis
Accumulation of Isochorismate-derived 2,3-Dihydroxybenzoic 3-O-β-d-Xyloside in Arabidopsis Resistance to Pathogens and Ageing of Leaves. Michael Bartsch, et al. J Biol Chem. 2010 Aug 13;285(33):25654-25665. PMC2919129, F7

A model for SA-metabolizing pathways leading to 2,3- and 2,5-DHBA and its various sugar conjugates in Arabidopsis. SA synthesis is promoted during leaf senescence and plant defense, forming a positive feedback loop. This feedback loop is under the positive control of EDS1, FMO1, and PAD2 and under the negative control of both NUDT7 and VTC1. Free cellular SA is removed by SA conjugation with glucose and by SA hydroxylation leading to 2,5-DHBA and subsequent glucose conjugation to 2,5-DHBA glucosides. SA hydroxylation to 2,3-DHBA and subsequent xylose conjugation to 2,3-DHB3X is a newly discovered pathway, representing a detoxification mechanism for SA or 2,3-DHBA or a means of channeling bioactive benzoic acid molecules in cells and tissues (see “Discussion”). The dotted arrows represent uncertainty regarding whether 2,3-DHBA is derived from SA or from isochorismate under normal physiological conditions.
